Pathway figure: PTP4A1 promotes TGFB signaling in DFs
Paper: PTP4A1 promotes TGFβ signaling and fibrosis in systemic sclerosis. Cristiano Sacchetti, et al. Nat Commun. 2017;8:1060. PMC5651906, F8
Possible Homo sapiens genes, matched automatically to the figure's text: SMAD4, SMAD3, PTP4A2, SRC, PTP4A1
Possible Mus musculus genes, matched automatically to the figure's text: Smad4, Smad3, Ptp4a2, Src, Ptp4a1

Caption: PTP4A1 promotes TGFβ signaling in DFs. PTP4A1 interacts with SRC and promotes SRC half-life, which in turn enhances activation of the MAPK pathway. Activated ERK1/2 induces transcription of SMAD3 and promotes TGFβ-driven SMAD3 nuclear translocation, which boosts pro-fibrotic TGFβ signaling. PTP4A2, despite its high identity with PTP4A1, does not interact with SRC or affect the MAPK–SMAD3 pathway. However, it also promotes pro-fibrotic signaling, perhaps through selective activation of the ROCK pathway. Orange continuous connectors: TGFβ signaling pathways. Black connectors: PTP4A1/PTP4A2 functions in human DFs
